UroporphyrinogenI (cpd03414) in ModelSEED biochemistry

formula C40H36N4O16, charge -8, mass 828.0; SMILES O=C([O-])CCc1c2[nH]c(c1CC(=O)[O-])Cc1[nH]c(c(CC(=O)[O-])c1CCC(=O)[O-])Cc1[nH]c(c(CC(=O)[O-])c1CCC(=O)[O-])Cc1[nH]c(c(CC(=O)[O-])c1CCC(=O)[O-])C2; InChIKey QTTNOSKSLATGQB-UHFFFAOYSA-F

Synonyms: 3,3',3'',3'''-[3,8,13,18-tetrakis(carboxylatomethyl)-5,10,15,20,22,24-hexahydroporphyrin-2,7,12,17-tetrayl]tetrapropanoate; 3,8,13,18-tetrakis(carboxylatomethyl)-5,10,15,20,22,24-hexahydroporphyrin-2,7,12,17-tetrapropanoate; Uroporphyrinogen I; uroporphyrinogen I; uroporphyrinogen-I

KEGG C05766; MetaCyc CPD-11444; ChEBI 62626; BiGG uppg1

Formed in:
- Hydroxymethylbilane <=> H2O + UroporphyrinogenI (rxn02265)
Consumed in:
- 4 H+ + UroporphyrinogenI => 4 CO2 + CoproporphyrinogenI (rxn03384, EC 4.1.1.37)
- UroporphyrinogenI + AH2 <=> 6 H+ + Uroporphyrin I + A (rxn06826)
- NADPH + UroporphyrinogenI <=> NADP + 7 H+ + Uroporphyrin I (rxn35411)